Reaction: reduced cytochrome P450 (MNXM12867) + dodecanoate (MNXM402) + O2 (MNXM735438) = omega hydroxy dodecanoate (n-C12:0) (MNXM588479) + oxidized cytochrome P450 (MNXM66023) + H2O (WATER)
Not balanced or not checked.
Compounds:
- reduced cytochrome P450 (MNXM12867; chebi:4058)
- dodecanoate (MNXM402; chebi:18262), C12H23O2, charge -1, SMILES CCCCCCCCCCCC(=O)[O-]
- O2 (MNXM735438; chebi:15379), O2, charge 0, SMILES O=O
- omega hydroxy dodecanoate (n-C12:0) (MNXM588479; seedM:cpd30623)
- oxidized cytochrome P450 (MNXM66023; chebi:4057)
- H2O (WATER; mnx:WATER), H2O, charge 0, SMILES [H]O[H]

The same reaction in each source database:
- ModelSEED: O2 + ddca + Reduced flavoprotein (cytochrome P-450) = H2O + Oxidized flavoprotein (cytochrome P-450) + omega hydroxy dodecanoate (n-C12:0)

Names: fatty acid omega-hydroxylase (12:0); R_FAH120

Source identifiers: ModelSEED rxn34748
MetaNetX MNXR180696
